Extracellular ATP (ATPe) dynamics of Plasmodium falciparum infected erythrocytes
ATPe Dynamics in Protozoan Parasites. Adapt or Perish. Natalia Lauri, et al. Genes (Basel). 2019 Jan;10(1):16. PMC6356682, Figure 1

Extracellular ATP (ATPe) dynamics of Plasmodium falciparum infected erythrocytes. The parasite induces a general increase of solute permeability at the host cell membrane (EPM; erythrocyte plasma membrane), via new permeability pathways (NPPs), which includes an increase of ATP efflux mediated by several proteins like pannexin 1 (Pnx-1), anionic channels such as voltage-dependent anion channel (VDAC) coupled to partner proteins, generic solute pores as plasmodial surface anion channel (PSAC) and novel parasite proteins yet to be discovered. ATPe hydrolysis by red blood cells (RBCs) E-NTPDases (ecto-nucleoside triphosphate diphosphohydrolases) is extremely low but strongly increases under infection, though participation of parasite NTPDases at the host membrane remains to be proven. Still, ATPe and its metabolic byproducts should be able to activate functional P1 and P2 receptors of the host, triggering intracellular signaling. In uninfected RBCs, part of this signaling was shown to affect ATP efflux. On the other hand, accumulation of nucleosides (due to hydrolase activities of E-NTPDases and CD73) will promote their uptake by host equilibrative nucleotide transporters (ENT). Nucleosides will then transverse both unspecific vacuolar pores (Pore) of the parasitophorous vacuole membrane (PVM) and PfENT1 of the parasite plasma membrane (PPM) to gain access to the parasite. Nucleosides will then serve as substrates in the parasite pathway for de novo synthesis of nucleotides. The parasite traslocon PTEX was shown to transport parasite protein(s) to the host membrane, EPM, upregulating Ca2+ uptake. Once in the RBC cytoplasm, Ca2+ may be transported through the parasitophorous vacuole (PV) by a calcium ATPase transporter, potentially reaching the parasite cytoplasm through a P2X-like receptor conductance. On the other hand PTEX may be involved in the translocation of parasite proteins to the NPPs, as e.g., PSAC.
